Enzyme: 4-pyridoxolactonase
EC 3.1.1.27
Class: Hydrolases > Acting on ester bonds > Carboxylic-ester hydrolases
Systematic name: 4-pyridoxolactone lactonohydrolase

Reaction:
4-pyridoxolactone + H2O = 4-pyridoxate

Reactions in KEGG:
4-Pyridoxolactone + H2O <=> 4-Pyridoxate (R02992)

Substrates:
4-pyridoxolactone; H2O

Products:
4-pyridoxate

Pathways:
Vitamin B6 metabolism (map00750)
Microbial metabolism in diverse environments (map01120)

Orthologs:
4-pyridoxolactonase (pdla, K18610)

History:
EC 3.1.1.27 created 1972

References:
Burg RW and Snell EE. The bacterial oxidation of vitamin B6. VI. Pyridoxal dehydrogenase and 4-pyridoxolactonase. J Biol Chem 244:2585-9 (1969) PMID:4306030
